TC 4.B: Nicotinamide ribonucleoside uptake transporters

The second type of putative group translocators use nicotinamide ribonucleoside uptake porters (PnuC; 4.B.1) of bacteria. They use ATP as the phosphoryl donor and phosphorylate external nicotinamide ribonucleoide to give cytoplasmic nicotinamide mono nucleotide (NMN) plus ADP. Several predicted substrates of PnuC homologues suggest that at least some of these substrates are not phosphorlated during transport.

4.B.1  The Nicotinamide Ribonucleoside (NR) Uptake Permease (PnuC) Family